Pathway figure: Crosstalk network constructed by Xtalk from the NFKB Pathway (A) to the Neurotrophin Pathway (B) using the KEGG-family network
Paper: Xtalk: a path-based approach for identifying crosstalk between signaling pathways. Allison N. Tegge, et al. Bioinformatics. 2016 Jan 15;32(2):242-251. PMC4907392, F6
Possible Homo sapiens genes, matched automatically to the figure's text: MAPK8, JUN, FOS

Caption: Crosstalk network constructed by Xtalk from the NFκB Pathway (A) to the Neurotrophin Pathway (B) using the KEGG-family network. See for details on node and edge colors and shapes. Supplementary Figure S6 displays the complete network
